Burs
Organism: Drosophila melanogaster
Protein name: Protein bursicon

Receptors in cell-cell communication lists:
1. rk: listed by FlyPhoneDB, FlyPhoneDB2; other; high rank; annotation